Cysteine (cpd00547) in ModelSEED biochemistry

formula C3H7NO2S, charge 0, mass 121.0; SMILES [NH3+]C(CS)C(=O)[O-]; InChIKey XUJNEKJLAYXESH-UHFFFAOYSA-N

Synonyms: 2-Amino-3-mercaptopropionic acid

KEGG C00736

Formed in:
- 2 GSH + Cystine <=> Oxidized glutathione + 2 Cysteine (rxn00822, EC 1.8.4.4)
- H2O + Cystathionine => NH3 + 2-Oxobutyrate + Cysteine (rxn11079)
- H+ [inside] + L-Cysteine [inside] => H+ [outside] + Cysteine [outside] (rxn11324)
- H2S + O-Acetyl-L-serine => Acetate + Cysteine (rxn33959, EC 2.5.1.47)
- H2O [inside] + ATP [inside] + Cysteine [inside] => ADP [inside] + Phosphate [inside] + H+ [outside] + Cysteine [outside] (rxn34127)
Consumed in:
- Cysteine => L-Serine (rxn02027)
- HCN + Cysteine => H+ + H2S + L-3-Cyanoalanine (rxn02041, EC 4.4.1.9)
- HCN + Cysteine => ADP + H2S + L-3-Cyanoalanine (rxn31670, EC 4.4.1.9)
- Cysteine [outside] + O-Succinyl-L-homoserine [outside] => Succinate [inside] + H+ [outside] + Cystathionine [outside] (rxn33982, EC 4.2.99.9)
- 2 ATP + L-Glutamate + Glycine + Cysteine => 2 ADP + 2 Phosphate + GSH + 2 H+ (rxn34002, EC 6.3.2.2, 6.3.2.3)
- Cysteine => DL-Serine (rxn39366)